Carbon fixation pathways and designated metabolic modules used in this study
Cross-feeding options define genome evolution and community assembly of deep groundwater microbiome. Maryam Rezaei Somee, et al. Environ Microbiome. 2026;21(NA). PMC13014828, F2

Schematic overview of carbon fixation pathways and designated metabolic modules used in this study. Anaplerotic pathways are shown with gray arrows. Modules related to transporters are not included. Only pathways that were detected in recovered FSGD MAGs/SAGs are represented. KEGG orthologies (KOs) encoding the hydroxy-propionate-hydroxy-butyrate pathway (HPHB) were not detected in FSGD MAGs/SAGs and the pathway is not included. Abbreviations are as follows, PAT-ACK: phosphate acetyltransferase-acetate kinase; WLP & rGly/Ser: Wood-Ljungdahl pathway and reductive glycine/serine; CBB: Calvin-Benson-Bassham cycle, rTCA: reductive tricarboxylic acid/reductive citrate cycle; 3HP: 3-hydroxypropionate bi-cycle
